Causal activity model. Organism: Danio rerio.

1. activity of scgn [PMID 32156735]
   is causally upstream of or within brain development [PMID 32156735]
2. activity of scgn [PMID 32156735]
   is causally upstream of or within spinal cord motor neuron differentiation [PMID 32156735]
Other statements:
- brain development
- molecular_function
- scgn

Gene products: scgn

Model: enabled by scgn Drer